NAD(+) biosynthesis in Escherichia coli O139:H28 (strain E24377A / ETEC)

Class: Cofactor biosynthesis

Sub-pathway: nicotinate D-ribonucleotide from nicotinate
Step 1 of 1: Nicotinate phosphoribosyltransferase, gene pncB (EcE24377A_1031), UniProt A7ZK22, EC 6.3.4.21
  5-phospho-alpha-D-ribose 1-diphosphate + nicotinate + ATP + H2O = nicotinate beta-D-ribonucleotide + ADP + phosphate + diphosphate [RHEA:36163]
  Evidence for the pathway: by sequence model

Sub-pathway: deamido-NAD(+) from nicotinate D-ribonucleotide
Step 1 of 1: Probable nicotinate-nucleotide adenylyltransferase, gene nadD (EcE24377A_0665), UniProt A7ZJ28, EC 2.7.7.18
  nicotinate beta-D-ribonucleotide + ATP + H(+) = deamido-NAD(+) + diphosphate [RHEA:22860]
  Evidence for the pathway: by sequence model

Sub-pathway: NAD(+) from deamido-NAD(+) (ammonia route)
Step 1 of 1: NH(3)-dependent NAD(+) synthetase, gene nadE (EcE24377A_1961), UniProt A7ZMK7, EC 6.3.1.5
  deamido-NAD(+) + NH4(+) + ATP = AMP + diphosphate + NAD(+) + H(+) [RHEA:21188]
  Function: Catalyzes the ATP-dependent amidation of deamido-NAD to form NAD. Uses ammonia as a nitrogen source.
  Evidence for the pathway: by sequence model

Sub-pathway: quinolinate from iminoaspartate
Step 1 of 1: Quinolinate synthase, gene nadA (EcE24377A_0777), UniProt A7ZJC5, EC 2.5.1.72
  iminosuccinate + dihydroxyacetone phosphate => quinolinate + phosphate + 2 H2O + H(+) [RHEA:25888]
  Cofactors: [4Fe-4S] cluster
  Location: Cytoplasm
  Function: Catalyzes the condensation of iminoaspartate with dihydroxyacetone phosphate to form quinolinate.
  Evidence for the pathway: by sequence model
